CFAP61 Hsap
Organism: Homo sapiens
Type: Gene Ontology causal activity model
Gene products: CFAP61

Activities:
1. activity of CFAP61 [PMID 34792097]
   is causally upstream of or within sperm flagellum assembly [PMID 34792097]

2. activity of CFAP61 [PMID 34792097]
   is causally upstream of or within flagellated sperm motility [PMID 34792097]
Other statements:
- CFAP61 (located in axoneme (part of sperm flagellum; part of flagellated sperm cell)) [PMID 36659204]